EC 1.14.14.146: geranylgeraniol 18-hydroxylase

Reaction catalysed:
- (2E,6E,10E)-geranylgeraniol + reduced [NADPH--hemoprotein reductase] + O2 = plaunotol + oxidized [NADPH--hemoprotein reductase] + H2O + H(+)
Other names: GGOH-18-hydroxylase
Comments:
- A cytochrome P450 (heme-thiolate) protein isolated from the plant Croton sublyratus.
- Formerly EC 1.14.13.110.
Class: Oxidoreductases (EC 1.-.-.-) > Acting on paired donors, with incorporation or reduction of molecular oxygen. The oxygen incorporated need not be derived from O2 (EC 1.14.-.-) > With reduced flavin or flavoprotein as one donor, and incorporation of one atom of oxygen (EC 1.14.14.-)
Rhea reactions: (2E,6E,10E)-geranylgeraniol + reduced [NADPH--hemoprotein reductase] + O2 = plaunotol + oxidized [NADPH--hemoprotein reductase] + H2O + H(+) (RHEA:26233)
